LPCAT1 (Homo sapiens): relations recorded in Comparative Toxicogenomics Database
Pathway Commons computed the links between genes from records about chemicals. Many just mean that two genes share a chemical or a treatment in the cited papers.

LPCAT1 has its expression controlled by FGF2 [PMID 37664457]; INS [PMID 28628672]; NOG [PMID 27188386]; PIK3CA [PMID 20453058]; PPARA [PMID 19710929]; PPARG [PMID 16197558].
LPCAT1 has its state changed by AQP7 [PMID 11972053, 32406909]; AQP9 [PMID 11972053, 19341753, 32406909]; AS3MT [PMID 28537708, 32406909]; CTSL [PMID 23968587, 32406909]; GSTO1 [PMID 16930657, 32406909]; OGA; PNP [PMID 12928150, 19248796, 32406909]; SLCO1B1 [PMID 16479312, 32406909].
LPCAT1 is affected by 2-palmitoylglycerol [PMID 37199045]; 3-isobutyl-1-methyl-7H-xanthine [PMID 16997883, 28628672]; 4,4'-sulfonyldiphenol [PMID 31601247]; 8-Br-cAMP [PMID 16997883]; Aflatoxin B2 alpha [PMID 30157460]; Arsenic [PMID 25304211]; Arsenic Trioxide [PMID 15894607]; CGP 52608 [PMID 28238834]; N(alpha)-methyl-L-tryptophan [PMID 31054353]; S-(1,2-dichlorovinyl)-L-cysteine [PMID 33725128]; acrolein [PMID 32699268]; aflatoxin B1 [PMID 20106945, 27153756, 30157460]; all-trans-retinoic acid [PMID 15894607]; alpha-pinene [PMID 32699268]; aristolochic acid A [PMID 33212167]; arsenite(3-) [PMID 32406909]; atrazine [PMID 22378314]; benzo[a]pyrene [PMID 19770486, 20064835, 21569818, 27901495, 32234424]; benzo[a]pyrene diol epoxide I [PMID 19150397, 20382639]; benzo[e]pyrene [PMID 30157460]; bisphenol A [PMID 29275510, 30816183, 32528016, 34947998, 37567409]; bisphenol F [PMID 28628672, 31601247]; butyric acid [PMID 34581912]; cadmium atom [PMID 35301059]; cadmium dichloride [PMID 24527689].
LPCAT1 is affected by carbamazepine [PMID 25979313]; ciglitazone [PMID 16197558]; cobalt dichloride [PMID 19376846]; crocidolite asbestos [PMID 25351596]; cyclosporin A [PMID 25562108, 27989131]; dexamethasone [PMID 16997883, 28628672]; dorsomorphin [PMID 27188386]; enzyme inhibitor [PMID 23301498]; ethyl methanesulfonate [PMID 23649840]; fulvestrant [PMID 31601247]; indometacin [PMID 28628672]; irinotecan [PMID 18927307]; ivermectin [PMID 32959892]; methapyrilene [PMID 30157460]; methyl methanesulfonate [PMID 23649840]; nickel sulfate [PMID 22714537]; ozone [PMID 32699268]; picoxystrobin [PMID 33512557]; pirinixic acid [PMID 19710929]; ribonucleotide; sodium arsenite [PMID 22714537, 25493608, 28595984, 34032870]; tert-butyl hydroperoxide [PMID 15336504]; testosterone [PMID 33359661]; thifluzamide [PMID 33512557]; trichostatin A [PMID 24935251, 26272509, 27188386].
LPCAT1 is affected by tris(2-butoxyethyl) phosphate [PMID 29024780]; tunicamycin [PMID 22378314]; valproic acid [PMID 25979313, 29154799]; volatile organic compound [PMID 32699268].
LPCAT1 is in a complex with G3BP1; RORA.